Proposed model for the effect of HPTE in the granulosa cell
Effect of the Methoxychlor Metabolite HPTE on the Rat Ovarian Granulosa Cell Transcriptome In Vitro. Craig N. Harvey, et al. Toxicol Sci. 2009 Jul;110(1):95-106. PMC2696328, F5

Proposed model for the effect of HPTE in the granulosa cell. FSH binding to the FSH receptor initiates the PKA signaling pathway that promotes E2 production in granulosa cells. HPTE appears to inhibit this cascade through an unknown mechanism, but effects in multiple pathways are implicated. HPTE affected the expression of several genes known to control granulosa cell function, as described in the text. Among these, activin, TGFβs, GREM1, SF1, IGF-1, IGFBPs, and caspases all have distinct effects in controlling granulosa cell growth, differentiation, survival, and steroidogenesis. White arrows indicate induction. Gray arrows indicate inhibition. Gsα, α subunit of stimulatory guanine nucleotide–binding protein; CREB, cAMP-response element–binding protein; SF-1, steroidogenic factor 1; ▵4, androstenedione; E1, estrone; PI-3K, phosphoinositide 3-kinase; TFGβ, transforming growth factor-β; GSK3, glycogen synthase kinase-3.

Text mining of the figure suggests these Homo sapiens genes: FSHR, IGF1R, GREM1, CTNNB1, SF1, CYP19A1
